Reaction: (20S)-hydroxypregn-4-en-3-one (MNXM1368190) + NADP(+) (MNXM5) = H(+) (MNXM1) + progesterone (MNXM730474) + NADPH (MNXM738702)
Mass and charge balanced.
Compounds:
- (20S)-hydroxypregn-4-en-3-one (MNXM1368190; chebi:28453), C21H32O2, charge 0, SMILES C[C@H](O)[C@H]1CC[C@H]2[C@@H]3CCC4=CC(=O)CC[C@]4(C)[C@H]3CC[C@]12C
- NADP(+) (MNXM5; chebi:58349), C21H25N7O17P3, charge -3, SMILES NC(=O)C1=CC=C[N+]([C@@H]2O[C@H](COP(=O)([O-])OP(=O)([O-])OC[C@H]3O[C@@H](N4C=NC5=C4N=CN=C5N)[C@H](OP(=O)([O-])[O-])[C@@H]3O)[C@@H](O)[C@H]2O)=C1
- H(+) (MNXM1; mnx:PROTON), H, charge 1, SMILES [H+]
- progesterone (MNXM730474; chebi:17026), C21H30O2, charge 0, SMILES CC(=O)[C@H]1CC[C@H]2[C@@H]3CCC4=CC(=O)CC[C@]4(C)[C@H]3CC[C@]12C
- NADPH (MNXM738702; chebi:57783), C21H26N7O17P3, charge -4, SMILES NC(=O)C1=CN([C@@H]2O[C@H](COP(=O)([O-])OP(=O)([O-])OC[C@H]3O[C@@H](N4C=NC5=C4N=CN=C5N)[C@H](OP(=O)([O-])[O-])[C@@H]3O)[C@@H](O)[C@H]2O)C=CC1

The same reaction in each source database:
- BiGG: Nicotinamide adenine dinucleotide phosphate + 20alpha-Hydroxyprogesterone = H+ + Nicotinamide adenine dinucleotide phosphate - reduced + Prgstrn c
- KEGG: 20alpha-Hydroxy-4-pregnen-3-one + NADP+ <=> Progesterone + NADPH + H+
- Rhea: (20S)-hydroxypregn-4-en-3-one + NADP(+) = progesterone + NADPH + H(+)
- SABIO-RK: NADP+ + 20alpha-Hydroxy-4-pregnen-3-one = H+ + NADPH + Progesterone
- ModelSEED: NADP + (S)-20-Hydroxypregn-4-en-3-one = NADPH + H+ + Progesterone
- VMH: h + Nicotinamide adenine dinucleotide phosphate - reduced + progesterone => Nicotinamide adenine dinucleotide phosphate + (20S)-20-hydroxypregn-4-en-3-one

Names: Aldo-keto reductase family 1, member C1 (chlordecone reductase; 3-alpha hydroxysteroid dehydrogenase, type I; dihydrodiol dehydrogenase 4); 20alpha-hydroxy-4-pregnen-3-one:NADP+ 20-oxidoreductase; 20alpha-Hydroxy-4-pregnen-3-one:NADP+ 20-oxidoreductase; 20alpha-hydroxysteroid dehydrogenase; 17beta-estradiol 17-dehydrogenase
EC numbers: 1.1.1; 1.1.1.149 (20alpha-hydroxysteroid dehydrogenase); 1.1.1.62 (17beta-estradiol 17-dehydrogenase)
Source identifiers: BiGG AKR1C1, KEGG R02209, Rhea 42112, SABIO-RK 2181, ModelSEED rxn39329, VMH AKR1C1
MetaNetX MNXR147563
